YNCE0005W (SGD:S000006724)
Organism: Saccharomyces cerevisiae S288C
Type: Gene Ontology causal activity model

Annotated activities:
- YNCE0005W acts in translational elongation [curator inference: PMID 9023104]
- YNCE0005W acts in regulation of translation in response to stress [direct assay: PMID 27609601]
- YNCE0005W has ribosome binding [direct assay: PMID 27609601]
- YNCE0005W has translation repressor activity [direct assay: PMID 27609601]
- YNCE0005W has triplet codon-amino acid adaptor activity [match to sequence model: PMID 9023104]
Other statements:
- YNCE0005W (located in cytosol) [curator inference: PMID 9023104]